(-)-menthone,NADPH:oxygen oxidoreductase
KEGG reaction R08925

## Equation
(-)-Menthone + NADPH + H+ + Oxygen <=> (4R,7S)-7-Isopropyl-4-methyloxepan-2-one + NADP+ + H2O

## Compounds
* H2O (C00001, H2O)
* NADPH (C00005, C21H30N7O17P3)
* NADP+ (C00006, C21H29N7O17P3)
* Oxygen (C00007, O2)
* H+ (C00080, H)
* (-)-Menthone (C00843, C10H18O)
* (4R,7S)-7-Isopropyl-4-methyloxepan-2-one (C18027, C10H18O2)

## Substrate-product pairs
* NADPH / NADP+ (RC00001)
* (-)-Menthone / (4R,7S)-7-Isopropyl-4-methyloxepan-2-one (RC02383)

## Pathways
* Monoterpenoid biosynthesis (map00902)
* Biosynthesis of secondary metabolites (map01110)

## Enzymes
* monocyclic monoterpene ketone monooxygenase (EC 1.14.13.105)

## Comment
* Baeyer-Villiger monooxygenase

## Cross-references
* RHEA: 32434
